Enzyme: hydroxylysine kinase
EC 2.7.1.81
Class: Transferases > Transferring phosphorus-containing groups > Phosphotransferases with an alcohol group as acceptor
Systematic name: GTP:5-hydroxy-L-lysine O-phosphotransferase
Also called: hydroxylysine kinase (phosphorylating); guanosine triphosphate:5-hydroxy-L-lysine O-phosphotransferase

Reaction
- GTP + 5-hydroxy-L-lysine = GDP + 5-phosphooxy-L-lysine

Reactions in KEGG
- GTP + L-Hydroxylysine <=> GDP + 5-Phosphooxy-L-lysine (R03378)

Substrates
- GTP; 5-hydroxy-L-lysine

Products
- GDP; 5-phosphooxy-L-lysine

Pathways
- Lysine degradation (map00310)
- Metabolic pathways (map01100)

Comment
- Both the natural 5-hydroxy-L-lysine and its 5-epimer act as acceptors.

Orthologs
- hydroxylysine kinase (AGPHD1, K18201): human HYKK

History
- EC 2.7.1.81 created 1972

References
- Hiles RA and Henderson LM. The partial purification and properties of hydroxylysine kinase from rat liver. J Biol Chem 247:646-51 (1972) PMID:4621658
